Transport; Inner Membrane in Yersinia pestis CO92 (part 2 of 2)
Subsystem of iPC815, a genome-scale metabolic model of Yersinia pestis CO92. It holds 255 reactions and 126 genes.

139. Lactose transport via proton symport (periplasm)
   H+ [periplasm] + Lactose [periplasm] <-> H+ [cytosol] + Lactose [cytosol]
   Rhea 28869, 28868; MetaNetX MNXR101025

140. L-leucine transport via ABC system (periplasm)
   ATP [cytosol] + H2O [cytosol] + L-Leucine [periplasm] -> ADP [cytosol] + H+ [cytosol] + L-Leucine [cytosol] + Phosphate [cytosol]
   Genes: (livF and livG and livH and YPO_RS20110) or (livF and livG and livH and YPO_RS20120 and YPO_RS20110)
   Rhea 29810, 29808; MetaNetX MNXR101054

141. L-leucine reversible transport via proton symport (periplasm)
   H+ [periplasm] + L-Leucine [periplasm] <-> H+ [cytosol] + L-Leucine [cytosol]
   Genes: brnQ
   MetaNetX MNXR101055

142. Maltotriose transport via ABC system (periplasm), EC 3.6.3
   ATP [cytosol] + H2O [cytosol] + Maltotriose [periplasm] -> ADP [cytosol] + H+ [cytosol] + Maltotriose [cytosol] + Phosphate [cytosol]
   Genes: malE and malF and malG and malK
   MetaNetX MNXR101358

143. Maltotetraose transport via ABC system (periplasm), EC 3.6.3
   ATP [cytosol] + H2O [cytosol] + Maltotetraose [periplasm] -> ADP [cytosol] + H+ [cytosol] + Maltotetraose [cytosol] + Phosphate [cytosol]
   Genes: malE and malF and malG and malK
   MetaNetX MNXR101360

144. L-Lyxose transport via proton symport (periplasm)
   H+ [periplasm] + L-Lyxose [periplasm] -> H+ [cytosol] + L-Lyxose [cytosol]
   Genes: rhaT
   MetaNetX MNXR101271

145. Mannose-6-phosphate transport via phosphate antiport (periplasm)
   D-Mannose 6-phosphate [periplasm] + 2 Phosphate [cytosol] -> D-Mannose 6-phosphate [cytosol] + 2 Phosphate [periplasm]
   MetaNetX MNXR101384

146. D-Malate transport via proton symport (2 H) (periplasm)
   2 H+ [periplasm] + D-Malate [periplasm] -> 2 H+ [cytosol] + D-Malate [cytosol]
   Genes: YPO_RS21075
   Rhea 28715, 28716; MetaNetX MNXR101340

147. 2-O-alpha-mannosyl-D-glycerate transport via PEP:Pyr PTS (periplasm)
   2(alpha-D-Mannosyl)-D-glycerate [periplasm] + Phosphoenolpyruvate [cytosol] -> 2(alpha-D-Mannosyl-6-phosphate)-D-glycerate [cytosol] + Pyruvate [cytosol]
   MetaNetX MNXR101394

148. D-mannose transport via PEP:Pyr PTS (periplasm)
   D-Mannose [periplasm] + Phosphoenolpyruvate [cytosol] -> D-Mannose 6-phosphate [cytosol] + Pyruvate [cytosol]
   Genes: manX and YPO_RS09770 and YPO_RS09765 and ptsH
   MetaNetX MNXR101401

149. Malate transport via proton symport (2 H) (periplasm)
   2 H+ [periplasm] + L-Malate [periplasm] -> 2 H+ [cytosol] + L-Malate [cytosol]
   Genes: YPO_RS21075
   Rhea 29341, 29340; MetaNetX MNXR101370

150. Malate transport via proton symport (3 H) (periplasm)
   3 H+ [periplasm] + L-Malate [periplasm] -> 3 H+ [cytosol] + L-Malate [cytosol]
   Genes: YPO_RS02735
   MetaNetX MNXR101371

151. Maltose transport via ABC system (periplasm), EC 3.6.3.19
   ATP [cytosol] + H2O [cytosol] + Maltose [periplasm] -> ADP [cytosol] + H+ [cytosol] + Maltose [cytosol] + Phosphate [cytosol]
   Genes: malE and malF and malG and malK
   Rhea 22134, 22135; MetaNetX MNXR101362

152. Maltohexaose transport via ABC system (periplasm)
   ATP [cytosol] + H2O [cytosol] + Maltohexaose [periplasm] -> ADP [cytosol] + H+ [cytosol] + Maltohexaose [cytosol] + Phosphate [cytosol]
   Genes: malE and malF and malG and malK
   MetaNetX MNXR101353

153. Maltopentaose transport via ABC system (periplasm)
   ATP [cytosol] + H2O [cytosol] + Maltopentaose [periplasm] -> ADP [cytosol] + H+ [cytosol] + Maltopentaose [cytosol] + Phosphate [cytosol]
   Genes: malE and malF and malG and malK
   MetaNetX MNXR101355

154. Maltose transport via PEP:Pyr PTS (periplasm)
   Maltose [periplasm] + Phosphoenolpyruvate [cytosol] -> Maltose 6'-phosphate [cytosol] + Pyruvate [cytosol]
   Genes: crr and ptsH
   MetaNetX MNXR101363

155. Sn-glycerol-3-phosphocholine transport via ABC system (periplasm)
   ATP [cytosol] + Sn-Glycero-3-phosphocholine [periplasm] + H2O [cytosol] -> ADP [cytosol] + Sn-Glycero-3-phosphocholine [cytosol] + H+ [cytosol] + Phosphate [cytosol]
   Genes: ugpA and ugpB and YPO_RS20045 and ugpE
   MetaNetX MNXR99873

156. S-methylmethionine permease (periplasm)
   H+ [periplasm] + S-Methyl-L-methionine [periplasm] -> H+ [cytosol] + S-Methyl-L-methionine [cytosol]
   MetaNetX MNXR101658

157. Mannitol transport via PEP:Pyr PTS (periplasm)
   D-Mannitol [periplasm] + Phosphoenolpyruvate [cytosol] -> D-Mannitol 1-phosphate [cytosol] + Pyruvate [cytosol]
   Genes: YPO_RS21465 and ptsH
   MetaNetX MNXR101677

158. Melibiose transport in via symport (periplasm)
   H+ [periplasm] + Melibiose [periplasm] -> H+ [cytosol] + Melibiose [cytosol]
   Genes: YPO_RS05910
   MetaNetX MNXR138587

159. Manganese (Mn+2) transport in via proton symport (periplasm)
   H+ [periplasm] + Manganese [periplasm] -> H+ [cytosol] + Manganese [cytosol]
   Genes: YPO_RS15860
   Rhea 29007, 29010; MetaNetX MNXR101681

160. L-methionine transport via ABC system (periplasm)
   ATP [cytosol] + H2O [cytosol] + L-Methionine [periplasm] -> ADP [cytosol] + H+ [cytosol] + L-Methionine [cytosol] + Phosphate [cytosol]
   Genes: YPO_RS06310 and metN
   Rhea 29780, 29779; MetaNetX MNXR101489

161. D-methionine transport via ABC system (periplasm)
   ATP [cytosol] + H2O [cytosol] + D-Methionine [periplasm] -> ADP [cytosol] + H+ [cytosol] + D-Methionine [cytosol] + Phosphate [cytosol]
   Genes: YPO_RS06310 and metN
   Rhea 29770, 29767; MetaNetX MNXR101472

162. L-methionine S-oxide transport via ABC system (periplasm)
   ATP [cytosol] + H2O [cytosol] + L-Methionine Sulfoxide [periplasm] -> ADP [cytosol] + H+ [cytosol] + L-Methionine Sulfoxide [cytosol] + Phosphate [cytosol]
   MetaNetX MNXR101482

163. L-methionine R-oxide transport via ABC system (periplasm)
   ATP [cytosol] + H2O [cytosol] + L-methionine-R-sulfoxide [periplasm] -> ADP [cytosol] + H+ [cytosol] + L-methionine-R-sulfoxide [cytosol] + Phosphate [cytosol]
   MetaNetX MNXR138592

164. Sn-glycerol-3-phosphoethanolamine transport via ABC system (periplasm)
   ATP [cytosol] + Sn-Glycero-3-phosphoethanolamine [periplasm] + H2O [cytosol] -> ADP [cytosol] + Sn-Glycero-3-phosphoethanolamine [cytosol] + H+ [cytosol] + Phosphate [cytosol]
   Genes: ugpA and ugpB and YPO_RS20045 and ugpE
   MetaNetX MNXR99883

165. Methanesulfonate transport via ABC system (periplasm)
   ATP [cytosol] + H2O [cytosol] + Methanesulfonate [periplasm] -> ADP [cytosol] + H+ [cytosol] + Methanesulfonate [cytosol] + Phosphate [cytosol]
   Genes: YPO_RS19105 and ssuB and ssuC
   MetaNetX MNXR101741

166. Sn-glycerol-3-phosphoglycerol transport via ABC system (periplasm)
   ATP [cytosol] + Glycerophosphoglycerol [periplasm] + H2O [cytosol] -> ADP [cytosol] + Glycerophosphoglycerol [cytosol] + H+ [cytosol] + Phosphate [cytosol]
   Genes: ugpA and ugpB and YPO_RS20045 and ugpE
   MetaNetX MNXR99885

167. NMN permease (periplasm)
   NMN [periplasm] -> NMN [cytosol]
   Genes: pnuC
   Rhea 28485, 28483; MetaNetX MNXR101972

168. Sn-glycerol-3-phosphoethanolamine transport via ABC system (periplasm)
   ATP [cytosol] + Sn-Glycero-3-phospho-1-inositol [periplasm] + H2O [cytosol] -> ADP [cytosol] + Sn-Glycero-3-phospho-1-inositol [cytosol] + H+ [cytosol] + Phosphate [cytosol]
   Genes: ugpA and ugpB and YPO_RS20045 and ugpE
   MetaNetX MNXR99887

169. Sn-glycerol-3-phosphoserine transport via ABC system (periplasm)
   ATP [cytosol] + Glycerophosphoserine [periplasm] + H2O [cytosol] -> ADP [cytosol] + Glycerophosphoserine [cytosol] + H+ [cytosol] + Phosphate [cytosol]
   Genes: ugpA and ugpB and YPO_RS20045 and ugpE
   MetaNetX MNXR99892

170. Orotate transport via proton symport (2 H) (periplasm)
   2 H+ [periplasm] + Orotate [periplasm] -> 2 H+ [cytosol] + Orotate [cytosol]
   Genes: YPO_RS21075
   Rhea 29349, 29348; MetaNetX MNXR102229

171. Glucose-6-phosphate transport via phosphate antiport (periplasm)
   D-Glucose 6-phosphate [periplasm] + 2 Phosphate [cytosol] -> D-Glucose 6-phosphate [cytosol] + 2 Phosphate [periplasm]
   MetaNetX MNXR99913

172. Phosphatidate transport via ABC system (n-C12:0, periplasm)
   ATP [cytosol] + H2O [cytosol] + 1,2-didodecanoyl-sn-glycerol 3-phosphate [cytosol] -> ADP [cytosol] + H+ [cytosol] + 1,2-didodecanoyl-sn-glycerol 3-phosphate [periplasm] + Phosphate [cytosol]
   Genes: msbA
   MetaNetX MNXR102304

173. Phosphatidate transport via ABC system (n-C14:0, periplasm)
   ATP [cytosol] + H2O [cytosol] + 1,2-ditetradecanoyl-sn-glycerol 3-phosphate [cytosol] -> ADP [cytosol] + H+ [cytosol] + 1,2-ditetradecanoyl-sn-glycerol 3-phosphate [periplasm] + Phosphate [cytosol]
   Genes: msbA
   MetaNetX MNXR102305

174. Phosphatidate transport via ABC system (n-C14:1, periplasm)
   ATP [cytosol] + H2O [cytosol] + 1,2-ditetradec-7-enoyl-sn-glycerol 3-phosphate [cytosol] -> ADP [cytosol] + H+ [cytosol] + 1,2-ditetradec-7-enoyl-sn-glycerol 3-phosphate [periplasm] + Phosphate [cytosol]
   Genes: msbA
   MetaNetX MNXR102306

175. Phosphatidate transport via ABC system (n-C16:0, periplasm)
   ATP [cytosol] + H2O [cytosol] + 1,2-dihexadecanoyl-sn-glycerol 3-phosphate [cytosol] -> ADP [cytosol] + H+ [cytosol] + 1,2-dihexadecanoyl-sn-glycerol 3-phosphate [periplasm] + Phosphate [cytosol]
   Genes: msbA
   MetaNetX MNXR102307

176. Phosphatidate transport via ABC system (n-C16:1, periplasm)
   ATP [cytosol] + H2O [cytosol] + 1,2-dihexadec-9-enoyl-sn-glycerol 3-phosphate [cytosol] -> ADP [cytosol] + H+ [cytosol] + 1,2-dihexadec-9-enoyl-sn-glycerol 3-phosphate [periplasm] + Phosphate [cytosol]
   Genes: msbA
   MetaNetX MNXR102308

177. Phosphatidate transport via ABC system (n-C18:0, periplasm)
   ATP [cytosol] + H2O [cytosol] + 1,2-dioctadecanoyl-sn-glycerol 3-phosphate [cytosol] -> ADP [cytosol] + H+ [cytosol] + 1,2-dioctadecanoyl-sn-glycerol 3-phosphate [periplasm] + Phosphate [cytosol]
   Genes: msbA
   MetaNetX MNXR102309

178. Phosphatidate transport via ABC system (n-C18:1, periplasm)
   ATP [cytosol] + H2O [cytosol] + 1,2-dioctadec-11-enoyl-sn-glycerol 3-phosphate [cytosol] -> ADP [cytosol] + H+ [cytosol] + 1,2-dioctadec-11-enoyl-sn-glycerol 3-phosphate [periplasm] + Phosphate [cytosol]
   Genes: msbA
   MetaNetX MNXR102310

179. Phenylacetaldehyde reversible transport via proton symport (periplasm)
   H+ [periplasm] + Phenylacetaldehyde [periplasm] <-> H+ [cytosol] + Phenylacetaldehyde [cytosol]
   MetaNetX MNXR102313

180. D-galactose transport via ABC system (periplasm), EC 3.6.3.17
   ATP [cytosol] + D-Galactose [periplasm] + H2O [cytosol] -> ADP [cytosol] + D-Galactose [cytosol] + H+ [cytosol] + Phosphate [cytosol]
   Genes: mglA and mglB and mglC
   MetaNetX MNXR100023

181. Phosphatidylethanolamine transport via ABC system (n-C12:0, periplasm)
   ATP [cytosol] + H2O [cytosol] + Phosphatidylethanolamine (didodecanoyl, n-C12:0) [cytosol] -> ADP [cytosol] + H+ [cytosol] + Phosphatidylethanolamine (didodecanoyl, n-C12:0) [periplasm] + Phosphate [cytosol]
   Genes: msbA
   MetaNetX MNXR102441

182. Phosphatidylethanolamine transport via ABC system (n-C14:0, periplasm)
   ATP [cytosol] + H2O [cytosol] + Phosphatidylethanolamine (ditetradecanoyl, n-C14:0) [cytosol] -> ADP [cytosol] + H+ [cytosol] + Phosphatidylethanolamine (ditetradecanoyl, n-C14:0) [periplasm] + Phosphate [cytosol]
   Genes: msbA
   MetaNetX MNXR102442

183. Phosphatidylethanolamine transport via ABC system (n-C14:1, periplasm)
   ATP [cytosol] + H2O [cytosol] + Phosphatidylethanolamine (ditetradec-7-enoyl, n-C14:1) [cytosol] -> ADP [cytosol] + H+ [cytosol] + Phosphatidylethanolamine (ditetradec-7-enoyl, n-C14:1) [periplasm] + Phosphate [cytosol]
   Genes: msbA
   MetaNetX MNXR102443

184. Phosphatidylethanolamine transport via ABC system (n-C16:0, periplasm)
   ATP [cytosol] + H2O [cytosol] + Phosphatidylethanolamine (dihexadecanoyl, n-C16:0) [cytosol] -> ADP [cytosol] + H+ [cytosol] + Phosphatidylethanolamine (dihexadecanoyl, n-C16:0) [periplasm] + Phosphate [cytosol]
   Genes: msbA
   MetaNetX MNXR102444

185. Phosphatidylethanolamine transport via ABC system (n-C16:1, periplasm)
   ATP [cytosol] + H2O [cytosol] + Phosphatidylethanolamine (dihexadec-9enoyl, n-C16:1) [cytosol] -> ADP [cytosol] + H+ [cytosol] + Phosphatidylethanolamine (dihexadec-9enoyl, n-C16:1) [periplasm] + Phosphate [cytosol]
   Genes: msbA
   MetaNetX MNXR102445

186. Phosphatidylethanolamine transport via ABC system (n-C18:0, periplasm)
   ATP [cytosol] + H2O [cytosol] + Phosphatidylethanolamine (dioctadecanoyl, n-C18:0) [cytosol] -> ADP [cytosol] + H+ [cytosol] + Phosphatidylethanolamine (dioctadecanoyl, n-C18:0) [periplasm] + Phosphate [cytosol]
   Genes: msbA
   MetaNetX MNXR102450

187. Phosphatidylethanolamine transport via ABC system (n-C18:1, periplasm)
   ATP [cytosol] + H2O [cytosol] + Phosphatidylethanolamine (dioctadec-11-enoyl, n-C18:1) [cytosol] -> ADP [cytosol] + H+ [cytosol] + Phosphatidylethanolamine (dioctadec-11-enoyl, n-C18:1) [periplasm] + Phosphate [cytosol]
   Genes: msbA
   MetaNetX MNXR102459

188. Phosphatidylglycerol transport via ABC system (n-C12:0, periplasm)
   ATP [cytosol] + H2O [cytosol] + Phosphatidylglycerol (didodecanoyl, n-C12:0) [cytosol] -> ADP [cytosol] + H+ [cytosol] + Phosphatidylglycerol (didodecanoyl, n-C12:0) [periplasm] + Phosphate [cytosol]
   Genes: msbA
   MetaNetX MNXR102516

189. Phosphatidylglycerol transport via ABC system (n-C14:0, periplasm)
   ATP [cytosol] + H2O [cytosol] + Phosphatidylglycerol (ditetradecanoyl, n-C14:0) [cytosol] -> ADP [cytosol] + H+ [cytosol] + Phosphatidylglycerol (ditetradecanoyl, n-C14:0) [periplasm] + Phosphate [cytosol]
   Genes: msbA
   MetaNetX MNXR102517

190. Phosphatidylglycerol transport via ABC system (n-C14:1, periplasm)
   ATP [cytosol] + H2O [cytosol] + Phosphatidylglycerol (ditetradec-7-enoyl, n-C14:1) [cytosol] -> ADP [cytosol] + H+ [cytosol] + Phosphatidylglycerol (ditetradec-7-enoyl, n-C14:1) [periplasm] + Phosphate [cytosol]
   Genes: msbA
   MetaNetX MNXR102518

191. Phosphatidylglycerol transport via ABC system (n-C16:0, periplasm)
   ATP [cytosol] + H2O [cytosol] + Phosphatidylglycerol (dihexadecanoyl, n-C16:0) [cytosol] -> ADP [cytosol] + H+ [cytosol] + Phosphatidylglycerol (dihexadecanoyl, n-C16:0) [periplasm] + Phosphate [cytosol]
   Genes: msbA
   MetaNetX MNXR102519

192. Phosphatidylglycerol transport via ABC system (n-C16:1, periplasm)
   ATP [cytosol] + H2O [cytosol] + Phosphatidylglycerol (dihexadec-9-enoyl, n-C16:1) [cytosol] -> ADP [cytosol] + H+ [cytosol] + Phosphatidylglycerol (dihexadec-9-enoyl, n-C16:1) [periplasm] + Phosphate [cytosol]
   Genes: msbA
   MetaNetX MNXR102520

193. Phosphatidylglycerol transport via ABC system (n-C18:0, periplasm)
   ATP [cytosol] + H2O [cytosol] + Phosphatidylglycerol (dioctadecanoyl, n-C18:0) [cytosol] -> ADP [cytosol] + H+ [cytosol] + Phosphatidylglycerol (dioctadecanoyl, n-C18:0) [periplasm] + Phosphate [cytosol]
   Genes: msbA
   MetaNetX MNXR102521

194. Phosphatidylglycerol transport via ABC system (n-C18:1, periplasm)
   ATP [cytosol] + H2O [cytosol] + Phosphatidylglycerol (dioctadec-11-enoyl, n-C18:1) [cytosol] -> ADP [cytosol] + H+ [cytosol] + Phosphatidylglycerol (dioctadec-11-enoyl, n-C18:1) [periplasm] + Phosphate [cytosol]
   Genes: msbA
   MetaNetX MNXR102524

195. Pantothenate sodium symporter (periplasm)
   Sodium [periplasm] + (R)-Pantothenate [periplasm] -> Sodium [cytosol] + (R)-Pantothenate [cytosol]
   Genes: panF
   Rhea 29927, 29930; MetaNetX MNXR103054

196. Propanal transport via channel (periplasm)
   Propanal [cytosol] <-> Propanal [periplasm]
   MetaNetX MNXR103071

197. Na+/Propionate symporter (periplasm)
   Sodium [periplasm] + Propionate (n-C3:0) [periplasm] -> Sodium [cytosol] + Propionate (n-C3:0) [cytosol]
   MetaNetX MNXR103093

198. Phosphatidylglycerophosphate transport via ABC system (n-C12:0, periplasm)
   ATP [cytosol] + H2O [cytosol] + Phosphatidylglycerophosphate (didodecanoyl, n-C12:0) [cytosol] -> ADP [cytosol] + H+ [cytosol] + Phosphatidylglycerophosphate (didodecanoyl, n-C12:0) [periplasm] + Phosphate [cytosol]
   Genes: msbA
   MetaNetX MNXR102550

199. Phosphatidylglycerophosphate transport via ABC system (n-C14:0, periplasm)
   ATP [cytosol] + H2O [cytosol] + Phosphatidylglycerophosphate (ditetradecanoyl, n-C14:0) [cytosol] -> ADP [cytosol] + H+ [cytosol] + Phosphatidylglycerophosphate (ditetradecanoyl, n-C14:0) [periplasm] + Phosphate [cytosol]
   Genes: msbA
   MetaNetX MNXR102551

200. 3-phenylpropionate transport via proton symport, reversible (periplasm)
   H+ [periplasm] + Phenylpropanoate [periplasm] <-> H+ [cytosol] + Phenylpropanoate [cytosol]
   Genes: YPO_RS15490
   MetaNetX MNXR103135

201. Phosphatidylglycerophosphate transport via ABC system (n-C14:1, periplasm)
   ATP [cytosol] + H2O [cytosol] + Phosphatidylglycerophosphate (ditetradec-7-enoyl, n-C14:1) [cytosol] -> ADP [cytosol] + H+ [cytosol] + Phosphatidylglycerophosphate (ditetradec-7-enoyl, n-C14:1) [periplasm] + Phosphate [cytosol]
   Genes: msbA
   MetaNetX MNXR102552

202. Putrescine transport via ABC system (periplasm), EC 3.6.3.31
   ATP [cytosol] + H2O [cytosol] + Putrescine [periplasm] -> ADP [cytosol] + H+ [cytosol] + Phosphate [cytosol] + Putrescine [cytosol]
   Genes: (potF and potG and potH and potI) or YPO_RS15200
   Rhea 29998, 29996; MetaNetX MNXR103338

203. Phosphatidylglycerophosphate transport via ABC system (n-C16:0, periplasm)
   ATP [cytosol] + H2O [cytosol] + Phosphatidylglycerophosphate (dihexadecanoyl, n-C16:0) [cytosol] -> ADP [cytosol] + H+ [cytosol] + Phosphatidylglycerophosphate (dihexadecanoyl, n-C16:0) [periplasm] + Phosphate [cytosol]
   Genes: msbA
   MetaNetX MNXR102553

204. Phosphatidylglycerophosphate transport via ABC system (n-C16:1, periplasm)
   ATP [cytosol] + H2O [cytosol] + Phosphatidylglycerophosphate (dihexadec-9-enoyl, n-C16:1) [cytosol] -> ADP [cytosol] + H+ [cytosol] + Phosphatidylglycerophosphate (dihexadec-9-enoyl, n-C16:1) [periplasm] + Phosphate [cytosol]
   Genes: msbA
   MetaNetX MNXR102554

205. Phosphatidylglycerophosphate transport via ABC system (n-C18:0, periplasm)
   ATP [cytosol] + H2O [cytosol] + Phosphatidylglycerophosphate (dioctadecanoyl, n-C18:0) [cytosol] -> ADP [cytosol] + H+ [cytosol] + Phosphatidylglycerophosphate (dioctadecanoyl, n-C18:0) [periplasm] + Phosphate [cytosol]
   Genes: msbA
   MetaNetX MNXR102555

206. Phosphatidylglycerophosphate transport via ABC system (n-C18:1, periplasm)
   ATP [cytosol] + H2O [cytosol] + Phosphatidylglycerophosphate (dioctadec-11-enoyl, n-C18:1) [cytosol] -> ADP [cytosol] + H+ [cytosol] + Phosphatidylglycerophosphate (dioctadec-11-enoyl, n-C18:1) [periplasm] + Phosphate [cytosol]
   Genes: msbA
   MetaNetX MNXR102558

207. L-proline transport via ABC system (periplasm)
   ATP [cytosol] + H2O [cytosol] + L-Proline [periplasm] -> ADP [cytosol] + H+ [cytosol] + Phosphate [cytosol] + L-Proline [cytosol]
   Genes: proV and proW and proX
   Rhea 29816, 29817; MetaNetX MNXR103210

208. L-proline reversible transport via proton symport (periplasm)
   H+ [periplasm] + L-Proline [periplasm] <-> H+ [cytosol] + L-Proline [cytosol]
   Genes: YPO_RS03325
   Rhea 28963, 28964; MetaNetX MNXR103211

209. L-Prolinylglycine (Pro-Gly) transport via ABC system (periplasm)
   ATP [cytosol] + H2O [cytosol] + L-Prolinylglycine [periplasm] -> ADP [cytosol] + H+ [cytosol] + Phosphate [cytosol] + L-Prolinylglycine [cytosol]
   Genes: dppA and dppB and dppC and dppD and dppF
   MetaNetX MNXR103190

210. Psicoselysine transport via proton symport (periplasm)
   H+ [periplasm] + Psicoselysine [periplasm] -> H+ [cytosol] + Psicoselysine [cytosol]
   MetaNetX MNXR103227

211. D-ribose transport via ABC system (periplasm), EC 3.6.3.17
   ATP [cytosol] + H2O [cytosol] + D-Ribose [periplasm] -> ADP [cytosol] + H+ [cytosol] + Phosphate [cytosol] + D-Ribose [cytosol]
   Genes: (ytfT and ytfQ and ytfR) or (YPO_RS20935 and YPO_RS17550 and YPO_RS13490 and rbsD) or YPO_RS05730
   Rhea 29904, 29905; MetaNetX MNXR104034

212. L-rhamnose transport via proton symport (periplasm)
   H+ [periplasm] + L-Rhamnose [periplasm] -> H+ [cytosol] + L-Rhamnose [cytosol]
   Genes: rhaT
   Rhea 29949, 29950; MetaNetX MNXR104041

213. D-sorbitol transport via PEP:Pyr PTS (periplasm)
   Phosphoenolpyruvate [cytosol] + D-Sorbitol [periplasm] -> Pyruvate [cytosol] + D-Sorbitol 6-phosphate [cytosol]
   MetaNetX MNXR104290

214. Sulfoacetate transport via ABC system (periplasm)
   ATP [cytosol] + H2O [cytosol] + Sulfoacetate [periplasm] -> ADP [cytosol] + H+ [cytosol] + Phosphate [cytosol] + Sulfoacetate [cytosol]
   Genes: YPO_RS19105 and ssuB and ssuC
   MetaNetX MNXR104645

215. L-serine reversible transport via proton symport (periplasm)
   H+ [periplasm] + L-Serine [periplasm] <-> H+ [cytosol] + L-Serine [cytosol]
   Genes: YPO_RS07585
   Rhea 28888, 28887; MetaNetX MNXR104352

216. L-serine via sodium symport (periplasm)
   Sodium [periplasm] + L-Serine [periplasm] -> Sodium [cytosol] + L-Serine [cytosol]
   Genes: sstT
   Rhea 29576, 29577; MetaNetX MNXR104346

217. Taurine transport via ABC system (periplasm), EC 3.6.3.36
   ATP [cytosol] + H2O [cytosol] + Taurine [periplasm] -> ADP [cytosol] + H+ [cytosol] + Phosphate [cytosol] + Taurine [cytosol]
   Rhea 14614, 14615; MetaNetX MNXR104732

218. Shikimate transport in via proton symport (periplasm)
   H+ [periplasm] + Shikimate [periplasm] -> H+ [cytosol] + Shikimate [cytosol]
   Rhea 28973, 28972; MetaNetX MNXR104393

219. Thiol:disulfide reductase (DsbC)
   Protein disulfide isomerase II (oxidized) [periplasm] + Fused thiol:disulfide interchange protein (reduced) [cytosol] -> Protein disulfide isomerase II (reduced) [periplasm] + Fused thiol:disulfide interchange protein (oxidized) [cytosol]
   Genes: dsbC and YPO_RS02725
   MetaNetX MNXR104764

220. Thiol:disulfide reductase (DsbG)
   Fused thiol:disulfide interchange protein (reduced) [cytosol] + Periplasmic disulfide isomerase/thiol-disulphide oxidase (oxidized) [periplasm] -> Fused thiol:disulfide interchange protein (oxidized) [cytosol] + Periplasmic disulfide isomerase/thiol-disulphide oxidase (reduced) [periplasm]
   Genes: dsbC and YPO_RS02725
   MetaNetX MNXR104765

221. Thiamine transport via ABC system (periplasm)
   ATP [cytosol] + H2O [cytosol] + Thiamin [periplasm] -> ADP [cytosol] + H+ [cytosol] + Phosphate [cytosol] + Thiamin [cytosol]
   Genes: thiB and thiP and thiQ
   MetaNetX MNXR138862

222. Thymidine transport in via proton symport (periplasm)
   H+ [periplasm] + Thymidine [periplasm] -> H+ [cytosol] + Thymidine [cytosol]
   Genes: YPO_RS15865
   Rhea 29957, 29958; MetaNetX MNXR104818

223. Thymine transport out via proton antiport (periplasm)
   H+ [periplasm] + Thymine [cytosol] -> H+ [cytosol] + Thymine [periplasm]
   MetaNetX MNXR104854

224. Sucrose transport via PEP:Pyr  (periplasm)
   Phosphoenolpyruvate -> Pyruvate + Sucrose 6-phosphate  (cytosol)
   MetaNetX MNXR104644

225. L-tyrosine reversible transport via proton symport (periplasm)
   H+ [periplasm] + L-Tyrosine [periplasm] <-> H+ [cytosol] + L-Tyrosine [cytosol]
   Genes: tyrP
   Rhea 28876, 28875; MetaNetX MNXR105003

226. Trehalose transport via PEP:Pyr PTS (periplasm), EC 2.7.1.69
   Phosphoenolpyruvate [cytosol] + Trehalose [periplasm] -> Pyruvate [cytosol] + Alpha,alpha'-Trehalose 6-phosphate [cytosol]
   Genes: crr and ptsH and treB
   MetaNetX MNXR104931

227. Protoheme transport via ABC system (periplasm), EC 3.6.3.41
   ATP [cytosol] + H2O [cytosol] + Protoheme [cytosol] -> ADP [cytosol] + H+ [cytosol] + Protoheme [periplasm] + Phosphate [cytosol]
   Genes: ccmA and ccmB and YPO_RS14675
   Rhea 19261, 19262; MetaNetX MNXR102624

228. L-tryptophan reversible transport via proton symport (periplasm)
   H+ [periplasm] + L-Tryptophan [periplasm] <-> H+ [cytosol] + L-Tryptophan [cytosol]
   Genes: mtr
   Rhea 28882, 28881; MetaNetX MNXR104950

229. L-phenylalanine reversible transport via proton symport (periplasm)
   H+ [periplasm] + L-Phenylalanine [periplasm] <-> H+ [cytosol] + L-Phenylalanine [cytosol]
   Rhea 28926, 28923; MetaNetX MNXR102635

230. D-xylose transport via ABC system (periplasm)
   ATP [cytosol] + H2O [cytosol] + D-Xylose [periplasm] -> ADP [cytosol] + H+ [cytosol] + Phosphate [cytosol] + D-Xylose [cytosol]
   Genes: xylF and YPO_RS21305 and xylH
   Rhea 29902, 29900; MetaNetX MNXR105268

231. L-xylulose transport in via proton symport (periplasm)
   H+ [periplasm] + L-Xylulose [periplasm] -> H+ [cytosol] + L-Xylulose [cytosol]
   MetaNetX MNXR138930

232. Uracil transport in via proton symport (periplasm)
   H+ [periplasm] + Uracil [periplasm] -> H+ [cytosol] + Uracil [cytosol]
   Rhea 29242, 29239; MetaNetX MNXR105148

233. Uracil transport in via proton symport (periplasm)
   H+ [periplasm] + Uracil [periplasm] <-> H+ [cytosol] + Uracil [cytosol]
   Rhea 29242, 29239; MetaNetX MNXR105148

234. Uridine transport in via proton symport (periplasm)
   H+ [periplasm] + Uridine [periplasm] -> H+ [cytosol] + Uridine [cytosol]
   Genes: YPO_RS15865
   Rhea 29953, 29954; MetaNetX MNXR105166

235. Uridine transport in via proton symport (periplasm)
   H+ [periplasm] + Uridine [periplasm] <-> H+ [cytosol] + Uridine [cytosol]
   Rhea 29953, 29954; MetaNetX MNXR105166

236. L-valine transport via ABC system (periplasm)
   ATP [cytosol] + H2O [cytosol] + L-Valine [periplasm] -> ADP [cytosol] + H+ [cytosol] + Phosphate [cytosol] + L-Valine [cytosol]
   Genes: livF and livG and livH and YPO_RS20120 and YPO_RS20110
   Rhea 29805, 29803; MetaNetX MNXR105187

237. L-valine reversible transport via proton symport (periplasm)
   H+ [periplasm] + L-Valine [periplasm] <-> H+ [cytosol] + L-Valine [cytosol]
   Genes: brnQ
   MetaNetX MNXR105188

238. Xanthine reversible transport (periplasm)
   Xanthine [periplasm] <-> Xanthine [cytosol]
   MetaNetX MNXR105226

239. Xanthosine transport via proton symport (periplasm)
   H+ [periplasm] + Xanthosine [periplasm] <-> H+ [cytosol] + Xanthosine [cytosol]
   Rhea 28940, 28942; MetaNetX MNXR105246

240. L-lactate reversible transport via proton symport (periplasm)
   H+ [periplasm] + L-Lactate [periplasm] <-> H+ [cytosol] + L-Lactate [cytosol]
   Rhea 29418, 29415; MetaNetX MNXR101277

241. L-arginine transport via ABC system (periplasm), EC 3.6.3.21
   L-Arginine [periplasm] + ATP [cytosol] + H2O [cytosol] -> ADP [cytosol] + L-Arginine [cytosol] + H+ [cytosol] + Phosphate [cytosol]
   Genes: (YPO_RS14875 and hisP and YPO_RS14870) or (artJ and artM and artP and artQ)
   Rhea 29880, 29882; MetaNetX MNXR95952

242. Arginine/agmatine antiport (periplasm)
   Agmatine [cytosol] + L-Arginine [periplasm] <-> Agmatine [periplasm] + L-Arginine [cytosol]
   Genes: adiC
   Rhea 29654, 29653; MetaNetX MNXR95938

243. Arginine/ornithine antiporter (periplasm)
   L-Arginine [periplasm] + Ornithine [cytosol] <-> L-Arginine [cytosol] + Ornithine [periplasm]
   Genes: YPO_RS12535
   Rhea 34994, 34993; MetaNetX MNXR95946

244. L-arginine transport out via proton antiport (cytoplasm to periplasm)
   L-Arginine [cytosol] + H+ [periplasm] -> L-Arginine [periplasm] + H+ [cytosol]
   Genes: argO
   MetaNetX MNXR95954

245. Ornithine transport via ABC system (periplasm), EC 3.6.3.21
   ATP [cytosol] + H2O [cytosol] + Ornithine [periplasm] -> ADP [cytosol] + H+ [cytosol] + Ornithine [cytosol] + Phosphate [cytosol]
   Genes: YPO_RS14875 and hisP and YPO_RS14870
   Rhea 29883, 29885; MetaNetX MNXR102222

246. L-cysteine export via ABC system (cytoplasm to periplasm), EC 3.6.3.21
   ATP [cytosol] + L-Cysteine [cytosol] + H2O [cytosol] -> ADP [cytosol] + L-Cysteine [periplasm] + H+ [cytosol] + Phosphate [cytosol]
   Rhea 32796, 32797; MetaNetX MNXR97026

247. L-cysteine uptake via ABC system (periplasm), EC 3.6.3.21
   ATP [cytosol] + L-Cysteine [periplasm] + H2O [cytosol] -> ADP [cytosol] + L-Cysteine [cytosol] + H+ [cytosol] + Phosphate [cytosol]
   Rhea 32798, 32796; MetaNetX MNXR97025

248. L-cysteine export via facilitated transport
   L-Cysteine [cytosol] -> L-Cysteine [periplasm]
   Genes: YPO_RS01915
   Rhea 29655, 29656; MetaNetX MNXR97029

249. Formate transport via proton symport (uptake only, periplasm)
   Formate [periplasm] + H+ [periplasm] -> Formate [cytosol] + H+ [cytosol]
   Genes: focA
   MetaNetX MNXR99621

250. Formate transport via diffusion (cytoplasm to periplasm)
   Formate [cytosol] -> Formate [periplasm]
   Genes: focA
   Rhea 29681, 29680; MetaNetX MNXR99620

251. L-lysine transport via ABC system (periplasm), EC 3.6.3.21
   ATP [cytosol] + H2O [cytosol] + L-Lysine [periplasm] -> ADP [cytosol] + H+ [cytosol] + L-Lysine [cytosol] + Phosphate [cytosol]
   Genes: YPO_RS14875 and hisP and YPO_RS14870
   Rhea 29887, 29888; MetaNetX MNXR101265

252. L-lysine transport out via proton antiport (cytoplasm to periplasm)
   H+ [periplasm] + L-Lysine [cytosol] -> H+ [cytosol] + L-Lysine [periplasm]
   Genes: argO
   MetaNetX MNXR101267

253. L-threonine transport via ABC system (periplasm)
   ATP [cytosol] + H2O [cytosol] + L-Threonine [periplasm] -> ADP [cytosol] + H+ [cytosol] + Phosphate [cytosol] + L-Threonine [cytosol]
   Genes: livF and livG and livH and YPO_RS20120 and YPO_RS20110
   MetaNetX MNXR104849

254. L-threonine efflux transport via proton antiport (periplasm)
   H+ [periplasm] + L-Threonine [cytosol] -> H+ [cytosol] + L-Threonine [periplasm]
   Genes: rhtC
   Rhea 28997, 28998; MetaNetX MNXR104851

255. L-threonine  via sodium symport (periplasm)
   Sodium [periplasm] + L-Threonine [periplasm] -> Sodium [cytosol] + L-Threonine [cytosol]
   Genes: sstT
   MetaNetX MNXR104842